Reaction: 1,2-Diacyl-sn-glycerol(20:5(5Z,8Z,11Z,14Z,17Z)/20:5(5Z,8Z,11Z,14Z,17Z)) (MNXM1091561) + Phosphatidylcholine(18:2(9Z,12Z)/20:5(5Z,8Z,11Z,14Z,17Z)) (MNXM1093789) = 1-18:2(9Z,12Z)-2-lysophosphatidylcholine (MNXM1091653) + Triacylglycerol (20:5(5Z,8Z,11Z,14Z,17Z)/20:5(5Z,8Z,11Z,14Z,17Z)/20:5(5Z,8Z,11Z,14Z,17Z)) (MNXM1094232)
Not balanced or not checked.
Compounds:
- 1,2-Diacyl-sn-glycerol(20:5(5Z,8Z,11Z,14Z,17Z)/20:5(5Z,8Z,11Z,14Z,17Z)) (MNXM1091561; biggM:12dgr205n3)
- Phosphatidylcholine(18:2(9Z,12Z)/20:5(5Z,8Z,11Z,14Z,17Z)) (MNXM1093789; biggM:pc182n6205n3)
- 1-18:2(9Z,12Z)-2-lysophosphatidylcholine (MNXM1091653; biggM:1agpc182)
- Triacylglycerol (20:5(5Z,8Z,11Z,14Z,17Z)/20:5(5Z,8Z,11Z,14Z,17Z)/20:5(5Z,8Z,11Z,14Z,17Z)) (MNXM1094232; biggM:tag205n3205n3205n3)

The same reaction in each source database:
- BiGG: 1-18:2(9Z,12Z)-2-lysophosphatidylcholine + Triacylglycerol (20:5(5Z,8Z,11Z,14Z,17Z)/20:5(5Z,8Z,11Z,14Z,17Z)/20:5(5Z,8Z,11Z,14Z,17Z)) = 1,2-Diacyl-sn-glycerol(20:5(5Z,8Z,11Z,14Z,17Z)/20:5(5Z,8Z,11Z,14Z,17Z)) + Phosphatidylcholine(18:2(9Z,12Z)/20:5(5Z,8Z,11Z,14Z,17Z))

Names: Phospholipid: diacylglycerol acyltransferase (20:5(5Z,8Z,11Z,14Z,17Z)/20:5(5Z,8Z,11Z,14Z,17Z)/20:5(5Z,8Z,11Z,14Z,17Z))

Source identifiers: BiGG PLDAGAT_EPA_EPA_EPA_PC_8_c
MetaNetX MNXR161123
